A human disease entry

Genes
- SLC6A19 (solute carrier family 6 member 19)

Pathways
- Protein digestion and absorption (hsa04974)
- Mineral absorption (hsa04978)

Name of this disease: Hartnup disorder
KEGG disease H00843
Category: Inherited metabolic disorder

Hartnup disorder is an autosomal recessive defect of neutral amino acid transport in kidney and intestine accompanied by the symptoms including pellagra-like photo-sensitive skin rash, cerebellar ataxia, and renal aminoaciduria. It is caused by hereditary abnormalities in the neutral amino acid transporter B0AT1 (SLC6A19) in apical membrane.

Classification
- Human diseases in ICD-11 classification > 05 Endocrine, nutritional or metabolic diseases > Metabolic disorders > Disorders of metabolite absorption or transport > 5C60  Disorders of amino acid absorption or transport

Cross-references
- ICD-11: 5C60.Y
- MeSH: D006250
- OMIM: 234500

References
- Kraut JA and Sachs G. Hartnup disorder: unraveling the mystery. Trends Pharmacol Sci 26:53-5 (2005) doi:10.1016/j.tips.2004.12.003
- Patel AB and Prabhu AS. Hartnup disease. Indian J Dermatol 53:31-2 (2008) doi:10.4103/0019-5154.39740
- Broer S. The role of the neutral amino acid transporter B0AT1 (SLC6A19) in Hartnup disorder and protein nutrition. IUBMB Life 61:591-9 (2009) doi:10.1002/iub.210
